bob (ZFIN:ZDB-GENE-070117-2456)
Organism: Danio rerio
Type: Gene Ontology causal activity model

Annotated activities:
- ZDB-GENE-070117-2456 acts causally upstream of or within skin development [PMID 9007245]